Pathway figure: CsIVa-mediated inhibition of miR-155/GSK-3Beta-NFKB signaling pathway
Paper: MiR-155/GSK-3β mediates anti-inflammatory effect of Chikusetsusaponin IVa by inhibiting NF-κB signaling pathway in LPS-induced RAW264.7 cell. Yi Xin, et al. Sci Rep. 2020;10:18303. PMC7591521, Figure 6
Candidate Homo sapiens genes, from OCR of the figure and alias matching: TLR4, CD14, GSK3B, IL1B

Caption: Schematic illustration of CsIVa-mediated inhibition of miR-155/GSK-3β-NF-κB signaling pathway.
